Complex: Fth1p/Fet5p complex
Organism: Saccharomyces cerevisiae S288C
Source: CYC2008 curated catalogue

Subunits:
FET5
FTH1

Method: Affinity Capture-Western
References: PMID 10608875